Pigh, phosphatidylinositol glycan anchor biosynthesis, class H (Mus musculus)
============================================================

Lipid-related gene in the LIPID MAPS Proteome Database (LMP003829). Gene ID 110417. UniProt Q5M9N4.

Synonyms: 2210416H01Rik; A930028P05Rik
Alternate names: phosphatidylinositol N-acetylglucosaminyltransferase subunit H; PIG-H; phosphatidylinositol glycan, class H; phosphatidylinositol-glycan biosynthesis class H protein
Map Location: 12 D2 12 35.51 cM
EC Number: 2.4.1.198
Catalytic Activity: UDP-N-acetyl-D-glucosamine + 1-phosphatidyl- 1D-myo-inositol = UDP + 6-(N-acetyl-alpha-D-glucosaminyl)-1- phosphatidyl-1D-myo-inositol.
Function: Part of the complex catalyzing the transfer of N- acetylglucosamine from UDP-N-acetylglucosamine to phosphatidylinositol, the first step of GPI biosynthesis. {ECO:0000250}.
Pathway: Glycolipid biosynthesis; glycosylphosphatidylinositol- anchor biosynthesis.
Similarity: Belongs to the PIGH family. {ECO:0000305}.
Subcellular Location: Cytoplasm {ECO:0000250}.
Subunit: Associates with PIGA, PIGC, PIGP, PIGQ and DPM2. The latter is not essential for activity (By similarity). {ECO:0000250}.
KEGG pathways: Glycosylphosphatidylinositol(GPI)-anchor biosynthesis; Metabolic pathways
Reactome pathways: Synthesis of glycosylphosphatidylinositol (GPI)
GO function: phosphatidylinositol N-acetylglucosaminyltransferase activity (IEA)
GO process: GPI anchor biosynthetic process (IEA)
GO component: glycosylphosphatidylinositol-N-acetylglucosaminyltransferase (GPI-GnT) complex (IEA)
Domains: GPI-GlcNAc transferase complex, PIG-H component, conserved domain